MNXR206206: reaction in the MetaNetX namespace

Reaction: S-adenosyl-L-homocysteine (MNXM1102167) + Precorrin 5 (MNXM1560729) + H(+) (MNXM1) = S-adenosyl-L-methionine (MNXM1363767) + precorrin-4 (MNXM1368134)
Mass and charge balanced.

The same reaction in each source database:
- VMH PC11M: S-Adenosyl-L-methionine + Precorrin 4 => h + S-Adenosyl-L-homocysteine + Precorrin 5
